MNXR194611: reaction in the MetaNetX namespace

Reaction: 2 Fe(II)-[cytochrome b5] + 1-acyl-2-(9Z,12Z)-octadecadienoyl-sn-glycero-3-phosphocholine + O2 = 2 Fe(III)-[cytochrome b5] + 1-acyl-2-(9Z,12Z,15Z-octadecatrienoyl)-sn-glycero-3-phosphocholine + 2 H2O
Not balanced or not checked.

The same reaction in each source database:
- Rhea 66504: 1-acyl-2-(9Z,12Z)-octadecadienoyl-sn-glycero-3-phosphocholine + 2 Fe(II)-[cytochrome b5] + O2 + 2 H(+) = 1-acyl-2-(9Z,12Z,15Z-octadecatrienoyl)-sn-glycero-3-phosphocholine + 2 Fe(III)-[cytochrome b5] + 2 H2O
